Target: AGBL5
Organism: Homo sapiens
Identifier: Q8NDL9
Protein name: Cytosolic carboxypeptidase-like protein 5

Regulation collected from pathway and interaction resources:
- MYC (Myc proto-oncogene protein) activates AGBL5 [SPIKE; PMID 17093053]

Intercellular roles and location: intracellular